A compound

[Properties]
* Formula: C19H20F3NO4
* Exact mass: 383.1344
* Mol weight: 383.3616

The compound described above: Fluazifop butyl
KEGG compound C11029

[Cross-references]
* CAS: 69806-50-4
* PubChem: 13212
* ChEBI: 5097
* NIKKAJI: J18.830A
